Biofunction analysis of differentially expressed genes from eWAT (A) Biofunction-overlay of the disease and function related to lipolysis in eWAT; (B) the disease and function in response to CLE in eWAT
Chrysanthemum Leaf Ethanol Extract Prevents Obesity and Metabolic Disease in Diet-Induced Obese Mice via Lipid Mobilization in White Adipose Tissue. Ri Ryu, et al. Nutrients. 2019 Jun;11(6):1347. PMC6628043, Figure 7

Biofunction analysis of differentially expressed genes from eWAT (A) Biofunction-overlay of the disease and function related to lipolysis in eWAT; (B) the disease and function in response to CLE in eWAT. Differentially expressed genes based on HFD compared to ND, and CLE and LU compared to HFD comparison for q- < 0.05, fold change > 1.5. ND, normal diet (AIN-76); HFD, high-fat diet (45% kcal from fat); CLE, HFD+chrysanthemum leaf ethanol extract (1.5%, w/w); LU, HFD+luteolin (0.003% w/w); eWAT, epididymal adipose tissue. Red indicates upregulation relative to HFD; green indicates downregulation relative to HFD. Orange color indicates activation of biofunction; blue color indicates inhibition of biofunction. Grey nodes indicate input genes into the pathway analysis and the different symbols indicate gene functions. Yellow nodes indicate inconsistent effect with predicted. Cross shape, disease; octagon shape, function; square, cytokine; triangle, phosphatase; horizontal oval, transcription regulator; vertical diamond; enzyme; circle, other.

Text mining of the figure suggests these Homo sapiens genes: LEP, LIPA, FFAR4, ANXA1, EGF, OSM, ACACB, CD44, STEAP2, VDR, AKT2, VEGFA, TNF, ADORA2B, HCAR2, ADIPOQ, STAT6, ADIPOR2, ADRB1, PRKAA2, LGALS12, PNPLA2, PLCL2, ATF3, LPIN2, G0S2, LPIN1, PFKFB3
